Reaction: 3-oxo-(7Z)-hexadecenoyl-CoA (MNXM1091885) + CoA (MNXM727276) = (5Z)-tetradecenoyl-CoA (MNXM1101197) + acetyl-CoA (MNXM1104266)
Not balanced or not checked.
Compounds:
- 3-oxo-(7Z)-hexadecenoyl-CoA (MNXM1091885; biggM:3ohd7coa)
- CoA (MNXM727276; chebi:57287), C21H32N7O16P3S, charge -4, SMILES CC(C)(COP(=O)([O-])OP(=O)([O-])OC[C@H]1O[C@@H](N2C=NC3=C2N=CN=C3N)[C@H](O)[C@@H]1OP(=O)([O-])[O-])[C@@H](O)C(=O)NCCC(=O)NCCS
- (5Z)-tetradecenoyl-CoA (MNXM1101197; chebi:84650), C35H56N7O17P3S, charge -4, SMILES CCCCCCCC/C=C\CCCC(=O)SCCNC(=O)CCNC(=O)[C@H](O)C(C)(C)COP(=O)([O-])OP(=O)([O-])OC[C@H]1O[C@@H](N2C=NC3=C2N=CN=C3N)[C@H](O)[C@@H]1OP(=O)([O-])[O-]
- acetyl-CoA (MNXM1104266; chebi:57288), C23H34N7O17P3S, charge -4, SMILES CC(=O)SCCNC(=O)CCNC(=O)[C@H](O)C(C)(C)COP(=O)([O-])OP(=O)([O-])OC[C@H]1O[C@@H](N2C=NC3=C2N=CN=C3N)[C@H](O)[C@@H]1OP(=O)([O-])[O-]

The same reaction in each source database:
- BiGG: Acetyl-CoA + (5Z)-tetradecenoyl-CoA = Coenzyme A + 3-oxo-(7Z)-hexadecenoyl-CoA

Names: Beta-ketoacyl CoA thiolase (16:1 3-oxo-(7Z))

Source identifiers: BiGG KAT161_3OXO7Z_m
MetaNetX MNXR159040
